MNXR186138: reaction in the MetaNetX namespace

Reaction: 2 a reduced two electron carrier (MNXM36) + 2 O2 (MNXM735438) + ferroheme o (MNXM819864) = ferroheme a (MNXM512049) + 2 Acceptor (MNXM8975) + 3 H2O (WATER)
Not balanced or not checked.
Compounds:
- a reduced two electron carrier (MNXM36; metacycM:Donor-H2), H4*, charge 0, SMILES [H][*]([H])([H])[H]
- O2 (MNXM735438; chebi:15379), O2, charge 0, SMILES O=O
- ferroheme o (MNXM819864; seedM:cpd31681), C49H56FeN4O5, charge -2, SMILES C=CC1=C(C)C2=CC3=C([C@@H](O)CC/C=C(\C)CC/C=C(\C)CCC=C(C)C)C(C)=C4[CH+]C5=[N+]6C(=CC7=C(CCC(=O)[O-])C(C)=C8C=C1N2[Fe-2]6(N87)N34)C(CCC(=O)[O-])=C5C
- ferroheme a (MNXM512049; seedM:cpd24016), C49H54FeN4O6, charge -2, SMILES C=CC1=C(C)C2=CC3=C([C@@H](O)CC/C=C(\C)CC/C=C(\C)CCC=C(C)C)C(C)=C4C=C5C(C=O)=C(CCC(=O)[O-])C6=[N+]5[Fe-2]5(N2C1=CC1=C(C)C(CCC(=O)[O-])=C([CH+]6)N15)N43
- Acceptor (MNXM8975; keggC:C00028)
- H2O (WATER; mnx:WATER), H2O, charge 0, SMILES [H]O[H]
EC numbers: 1.14.18.M3

The same reaction in each source database:
- ModelSEED rxn45154: 2 O2 + 2 Donor-H2 + ferroheme o = 3 H2O + 2 Acceptor + ferroheme a
